Pathway figure: p38 MAPK or NLRP3 inflammasome pathway
Paper: Response of Cellular Innate Immunity to Cnidarian Pore-Forming Toxins. Wei Yuen Yap, et al. Molecules. 2018 Oct;23(10):2537. PMC6222686, F1
Automatic matches of the figure's words to Homo sapiens gene names (unchecked): IL1B, CASP7, IL18, CASP5, CASP6, MAPK8, CASP4, CASP9, CASP10, MAPK14, MAPK9, CASP3, MAPK3, MAPK11, CASP8, MAPK13, MAPK12, CASP1, NLRP3, MAPK10, CASP2, MAPK1, CASP12, CASP14

Caption: Host cellular responses to the low and high concentrations of cnidarian PFTs. Pore formation of cnidarian PFTs may lead to difference cellular responses in host cells. At high doses of PFTs, multiple pores in the cell membrane cause an imbalance between intra- and extracellular osmotic pressures, resulting in sudden cell burst. Lower doses of PFTs can induce the intrinsic defense mechanism—autophagy that promotes intracellular engulfment and degradation. If the damage to the cell membrane cannot be repaired, the cell may undergo either programmed cell death (apoptosis) or NLRP3-dependent programmed necrosis, through p38 MAPK or NLRP3 inflammasome pathway, respectively. These two signaling pathways are also involved in either the cell survival with the restoration of intracellular osmotic environment or the activation of the cellular innate immune response, releasing pro-inflammatory proteins. In certain circumstances, inflammation is followed immediately by apoptosis or necrosis.
